# natalizumab
Type: antibody, approved drug

Targets:
- integrin α4β1 [ITGA4|ITGB1] (antibody, inhibition; human; PMID 15293871)
- integrin, alpha 4 subunit (antigen CD49D, alpha 4 subunit of VLA-4 receptor) [ITGA4] (antibody, inhibition; human; PMID 15293871)